Automatic matches of the figure's words to Homo sapiens gene names (unchecked): MAP3K14, SGPL1, FGFR4, FGF19, FGFR2, PHAX, NTRK3, WDR11, NTAN1, MKRN2, APEX1, NSMCE4A, SAG, EID3, KEAP1, TSEN34, ATE1, RAF1, EFCAB12, RPL32, TMEM40, MBD4, TRH, PLXND1, RHO, GABRG3, MECP2, ANKRD42, ROS1, TSEN15, TMCC3, TSEN2, IFT122, SEMA4A, NSD1, SEMA3E, ZNF346, CAND2, CAND1, TMCC1, TEX28, TMCC2
Automatic matches of the figure's words to Mus musculus gene names (unchecked): Map3k14, Sgpl1, Fgfr4, Fgfr2, Phax, Ntrk3, Wdr11, Ntan1, Mkrn2, Apex1, Nsmce4a, Sag, Eid3, Keap1, Tsen34, Ate1, Raf1, Efcab12, Rpl32, Tmem40, Mbd4, Trh, Plxnd1, Rho, Gabrg3, Mecp2, Ankrd42, Ros1, Tsen15, Tmcc3, Tsen2, Ift122, Sema4a, Nsd1, Sema3e, Cand2, Cand1, Tmcc1, Tex28, Tmcc2

Caption: Gene networks analysis for milk protein percentage trait in Holstein cows. Dark circles with and without slash represent candidate genes and associated genes, respectively. Arrows in pink, blue, red and bone color represent co-expression, pathway, physical interactions and shared protein domains, respectively
Paper: Identification of candidate gene networks affecting the number of somatic cells count and milk production in Iranian Holstein cows using Genome-wide association study. Narges Maddahi, et al. Sci Rep. 2025;15(NA). PMC12402163, F4
Pathway figure: Gene networks analysis for milk protein percentage trait in Holstein cows
